# Succinyl-CoA ligase

Organism: Homo sapiens

## Subunits
Succinyl-CoA ligase [ADP/GDP-forming] subunit alpha, mitochondrial (SUCLG1, UniProt P53597), EC 6.2.1.4; 6.2.1.5. Catalyzes the ATP- or GTP-dependent ligation of succinate and CoA to form succinyl-CoA. The nature of the beta subunit determines the nucleotide specificity (By similarity).
Succinyl-CoA ligase [GDP-forming] subunit beta, mitochondrial (SUCLG2, UniProt Q96I99), EC 6.2.1.4. Catalyzes the GTP-dependent ligation of succinate and CoA to form succinyl-CoA (By similarity).

## Reactions catalysed
Succinyl-CoA + Phosphate + Guanosine diphosphate <=> Succinic acid + Coenzyme A + Guanosine triphosphate